Phenylalanine Synthesis in Methanococcus maripaludis
Subsystem of Richards2016 - Genome-scale metabolic reconstruction of Methanococcus maripaludis (iMR539) (BioModels BIOMD0000001099), a genome-scale metabolic model of Methanococcus maripaludis. It holds 1 reaction.

- Chorismate -> Prephenate in the cytosol. Chorismate pyruvatemutase (EC 5.4.99.5), no gene assigned.